Relations of Homo sapiens MYOM1 in Comparative Toxicogenomics Database, through Pathway Commons

MYOM1 is affected by 17beta-estradiol [PMID 19484750, 31614463, 32145629]; Arsenic Trioxide [PMID 15894607]; Manganese [PMID 17175027]; aflatoxin B1 [PMID 21641981, 27153756, 32234424]; all-trans-retinoic acid [PMID 15894607]; benzo[a]pyrene [PMID 27901495, 30157460]; bisphenol A [PMID 37567409]; cyclosporin A [PMID 27989131]; dioxygen [PMID 26516004]; disodium selenite [PMID 18175754]; doxorubicin [PMID 29803840]; hydralazine [PMID 17183730]; manganese(II) chloride [PMID 17175027]; nickel atom [PMID 25583101]; sunitinib [PMID 31533062]; triclosan [PMID 30510588]; urethane [PMID 28818685]; valproic acid [PMID 17183730, 29154799].